Pathway figure: Synergistic metabolic pathways that lead to a hyaluronan storm, NETosis, coagulopathy, and immune suppression
Paper: Comorbidity-associated glutamine deficiency is a predisposition to severe COVID-19. Toshifumi Matsuyama, et al. Cell Death Differ. 2021 Dec;28(12):3199-3213. PMC8522258, F4
Automatic matches of the figure's words to Homo sapiens gene names (unchecked): HAS2, STAT3, EGFR, STAT1, SIRT1

Caption: Before the SARS-CoV-2 infection, comorbidity-associated glutamine deficiency (1) and comorbidity-associated NAD+ deficiency (2) lead to low α-KG (4) and impaired SIRT1 activity (3), respectively. This results in the hyperproduction of HA and PAI-1, and immunodeficiency. After SARS-CoV-2 infection, STAT3 is activated through the EGFR pathway (5) and the extracellular UDP-Glucose-stimulated P2RY14 pathway (6). Activated STAT3 can induce the transcription of HAS2 (7). The HAS2 enzyme is stabilized by O-GlcNAcylation, and HA is produced (8). In addition, a critical HAS2 negative regulator, SIRT1 (3), is neutralized by SARS-CoV-2 infection and low NAD+ levels. This results in increased HAS2 activity and higher HA levels, and contributes to a hyaluronan storm. LMW-HA derived from excess HA production stimulates the production of PAI-1 (9), and PAI-1 indirectly activates STAT3 (10) leading to coagulopathy. Danger signals, such as UDP-glucose, activate the innate immune responses and the formation of NETS (NETosis), thus exacerbating the coagulopathy. Glutamine deficiency during the infection leads to immunosuppression through the increase in the populations of systemic TI-Tregs (tumor-infiltrating-like Tregs) (11) and MDSCs (12). TI-Tregs are increased by the over-production of HMW-HA. Details of these events are described in the main text.
